3-Prime-Phosphate-Terminated-RNAs (cpd22056) in ModelSEED biochemistry

formula C5H7O10P2R2, charge -3; SMILES *OP(=O)([O-])OC[C@H]1O[C@@H](*)[C@H](O)[C@@H]1OP(=O)([O-])[O-]

Synonyms: 3'-phosphate-terminated RNA; a 3' phosphooligo-ribonucleotide RNA; an [RNA]-3'-ribonucleoside-3'-phosphate; an [oligo-ribonucleotide RNA]-2',3'-cyclo nucleotide phosphate

MetaCyc 3-Prime-Phosphate-Terminated-RNAs, RNA-2-3-Cyclic-Nucleotide-Phosphate

Formed in:
- H2O + RNA-Holder <=> H+ + 3-Prime-Phosphate-Terminated-RNAs + 5Prime-OH-Terminated-RNAs (rxn40666, EC 3.1.27.1)
- H2O + Cyclic-Phosphate-Terminated-RNAs <=> H+ + 3-Prime-Phosphate-Terminated-RNAs (rxn41167)
- H2O + tRNA-precursors <=> H+ + 3-Prime-Phosphate-Terminated-RNAs + 5Prime-OH-Terminated-RNAs (rxn43270, EC 3.1.27.7)
Consumed in:
- ATP + 3-Prime-Phosphate-Terminated-RNAs <=> PPi + AMP + Cyclic-Phosphate-Terminated-RNAs (rxn20789, EC 6.5.1.4)
- 3 H+ + 3-Prime-Phosphate-Terminated-RNAs + RNA-3-prime-P-cyclase-L-His-adenylate <=> Protein-Histidines + RNA-with-3-prime-pp-5-prime-A-cap (rxn42472)
- GTP + H+ + 3-Prime-Phosphate-Terminated-RNAs <=> PPi + RNA-with-3-prime-pp-5-prime-G-cap (rxn43031)
- GTP + 3-Prime-Phosphate-Terminated-RNAs + 5Prime-OH-Terminated-RNAs <=> PPi + GMP + RNA-Holder (rxn43810)
- 2 H+ + 3-Prime-Phosphate-Terminated-RNAs + RNA-3-prime-P-cyclase-L-lysine-guanylate <=> Protein-Histidines + RNA-with-3-prime-pp-5-prime-G-cap (rxn45717)
- 3 H+ + 3-Prime-Phosphate-Terminated-RNAs + RNA-Ligase-L-lysine-adenylate <=> BCCP-monomers + RNA-with-3-prime-pp-5-prime-A-cap (rxn45917)
- GTP + 3-Prime-Phosphate-Terminated-RNAs <=> PPi + GMP + Cyclic-Phosphate-Terminated-RNAs (rxn47140, EC 6.5.1.5)
- 2 H+ + 3-Prime-Phosphate-Terminated-RNAs + RNA-Ligase-L-histidine-guanylate <=> Protein-Histidines + RNA-with-3-prime-pp-5-prime-G-cap (rxn47538)